# SOD1
Organism: Homo sapiens

Complexes listed under this subunit:
- HT_DM_Cluster171: ZPR1, SOD1, PPIF, PPIA [Compleat; PMID 22036573]
- Sod1p/Ccs1p complex: CCS x4, SOD1 x4 [Compleat, PDB, hu.MAP3; PMID 11524675; PDB:6fp6, PDB:6fon, PDB:6fol]
- [Cu-Zn] Superoxide dismutase complex: SOD1 x2 [ComplexPortal, PDB; PMID 14755292; PDB:1spd, PDB:2zkw, PDB:7xx3, PDB:5o40, PDB:2wko, PDB:9jbp, PDB:5o3y, PDB:1l3n]